A KEGG ortholog group

[Reactions catalysed]
- dCTP + H2O <=> dUTP + Ammonia (R02325)
- CTP + H2O <=> UTP + Ammonia (R00568)

[Pathways]
- Pyrimidine metabolism (map00240)
- Metabolic pathways (map01100)
- Nucleotide metabolism (map01232)

[Functional classification]
- Enzymes > 3. Hydrolases > 3.5  Acting on carbon-nitrogen bonds, other than peptide bonds > 3.5.4  In cyclic amidines > 3.5.4.13  this ortholog

The ortholog described above: dCTP deaminase
KEGG ortholog K01494
Symbol: dcd
EC: 3.5.4.13

[Genes in model organisms]
- Escherichia coli K-12 MG1655: dcd
- Mycobacterium tuberculosis H37Rv: dcd
- Pseudomonas aeruginosa PAO1: PA3480
- Synechocystis sp. PCC 6803: sll1258

[Cross-references]
- COG: COG0717
- GO: 0008829

[References]
- Wang L and Weiss B. dcd (dCTP deaminase) gene of Escherichia coli: mapping, cloning, sequencing, and identification as a locus of suppressors of lethal dut (dUTPase) mutations. J Bacteriol 174:5647-53 (1992) PMID:1324907
